RHEA:10164: phosphopyruvate hydratase (part 3 of 3)

Enzyme classification: EC 4.2.1.11, phosphopyruvate hydratase
Equation: (2R)-2-phosphoglycerate = phosphoenolpyruvate + H2O
Left side:
- (2R)-2-phosphoglycerate [2-phosphonato-D-glycerate(3−)]: CHEBI:58289; formula C3H4O7P, charge -3; SMILES O=C([O-])[C@@H](CO)OP(=O)([O-])[O-]
Right side:
- phosphoenolpyruvate [phosphonatoenolpyruvate]: CHEBI:58702; formula C3H2O6P, charge -3; SMILES C=C(OP(=O)([O-])[O-])C(=O)[O-]
- H2O [water]: CHEBI:15377; formula H2O, charge 0; SMILES O
Reaction SMILES (left to right): O=C([O-])[C@@H](CO)OP(=O)([O-])[O-]>>C=C(OP(=O)([O-])[O-])C(=O)[O-].[H]O[H]
Status: approved, chemically balanced.
Gene Ontology function: GO:0004634 phosphopyruvate hydratase activity
Cross-references: M-CSA M0311; Reactome R-HSA-71660.5; Reactome R-HSA-70494.5; EcoCyc 2PGADEHYDRAT-RXN; MetaCyc 2PGADEHYDRAT-RXN; KEGG R00658

- Pelobacter propionicus (strain DSM 2379 / NBRC 103807 / OttBd1): eno, Enolase (A1APJ8; by sequence model)
- Pelodictyon phaeoclathratiforme (strain DSM 5477 / BU-1): eno, Enolase (B4SGB2; by sequence model)
- Penicillium chrysogenum (Penicillium notatum): enoA, Enolase (Q76KF9)
- Penicillium citrinum: enoA, Enolase (Q96X46)
- Persephonella marina (strain DSM 14350 / EX-H1): eno, Enolase (C0QRV6; by sequence model)
- Petrotoga mobilis (strain DSM 10674 / SJ95): eno, Enolase (A9BIS7; by sequence model)
- Phenylobacterium zucineum (strain HLK1): eno, Enolase (B4RBW1; by sequence model)
- Phocaeicola vulgatus (strain ATCC 8482 / DSM 1447 / JCM 5826 / CCUG 4940 / NBRC 14291 / NCTC 11154) (Bacteroides vulgatus): eno, Enolase (A6L3M9; by sequence model)
- Photobacterium profundum (strain SS9): eno, Enolase (Q6LMT1; by sequence model)
- Photorhabdus laumondii subsp. laumondii (strain DSM 15139 / CIP 105565 / TT01) (Photorhabdus luminescens subsp. laumondii): eno, Enolase (Q7N835; by sequence model)
- Phytoplasma australiense: eno, Enolase (B1V8R6; by sequence model)
- Picosynechococcus sp. (strain ATCC 27264 / PCC 7002 / PR-6) (Agmenellum quadruplicatum): eno, Enolase (B1XLD0; by sequence model)
- Picrophilus torridus (strain ATCC 700027 / DSM 9790 / JCM 10055 / NBRC 100828 / KAW 2/3): eno, Enolase (Q6KZN3; by sequence model)
- Plasmodium berghei (strain Anka): ENO, Enolase (A0A509AQ68; physiological direction left-to-right and right-to-left; by similarity)
- Plasmodium falciparum: ENO, Enolase (Q27727; physiological direction left-to-right and right-to-left; by similarity)
- Plasmodium falciparum (isolate FCR-3 / Gambia): ENO, Enolase (Q9UAL5; physiological direction left-to-right and right-to-left; by similarity)
- Plasmodium yoelii yoelii: ENO, Enolase (Q7RA60; physiological direction left-to-right and right-to-left; by similarity)
- Polaromonas naphthalenivorans (strain CJ2): eno, Enolase (A1VLH1; by sequence model)
- Polaromonas sp. (strain JS666 / ATCC BAA-500): eno, Enolase (Q128E4; by sequence model)
- Polynucleobacter asymbioticus (strain DSM 18221 / CIP 109841 / QLW-P1DMWA-1) (Polynucleobacter necessarius subsp. asymbioticus): eno, Enolase (A4SXE9; by sequence model)
- Polynucleobacter necessarius subsp. necessarius (strain STIR1): eno, Enolase (B1XUR8; by sequence model)
- Pongo abelii (Sumatran orangutan) (Pongo pygmaeus abelii): ENO1, Alpha-enolase (Q5R6Y1; physiological direction left-to-right and right-to-left; by similarity)
- Populus euphratica (Euphrates poplar): Enolase (P84541; by similarity)
- Porphyromonas gingivalis (strain ATCC 33277 / DSM 20709 / CIP 103683 / JCM 12257 / NCTC 11834 / 2561): eno, Enolase (B2RLL7; by sequence model)
- Porphyromonas gingivalis (strain ATCC BAA-308 / W83): eno, Enolase (Q7MTV8; by sequence model)
- Prochlorococcus marinus (strain AS9601): eno, Enolase (A2BP03; by sequence model)
- Prochlorococcus marinus (strain MIT 9211): eno, Enolase (A9BDH2; by sequence model)
- Prochlorococcus marinus (strain MIT 9215): eno, Enolase (A8G2L5; by sequence model)
- Prochlorococcus marinus (strain MIT 9301): eno, Enolase (A3PAS6; by sequence model)
- Prochlorococcus marinus (strain MIT 9303): eno, Enolase (A2CDE2; by sequence model)
- Prochlorococcus marinus (strain MIT 9312): eno, Enolase (Q31CX3; by sequence model)
- Prochlorococcus marinus (strain MIT 9313): eno, Enolase (Q7V483; by sequence model)
- Prochlorococcus marinus (strain MIT 9515): eno, Enolase (A2BUI5; by sequence model)
- Prochlorococcus marinus (strain NATL1A): eno, Enolase (A2C038; by sequence model)
- Prochlorococcus marinus (strain NATL2A): eno, Enolase (Q46HG5; by sequence model)
- Prochlorococcus marinus (strain SARG / CCMP1375 / SS120): eno, Enolase (Q7VDY0; by sequence model)
- Prochlorococcus marinus subsp. pastoris (strain CCMP1986 / NIES-2087 / MED4): eno, Enolase (Q7V377; by sequence model)
- Prosthecochloris aestuarii (strain DSM 271 / SK 413): eno, Enolase (B4S487; by sequence model)
- Protochlamydia amoebophila (strain UWE25): eno, Enolase (Q6MEY2; by sequence model)
- Pseudarthrobacter chlorophenolicus (strain ATCC 700700 / DSM 12829 / CIP 107037 / JCM 12360 / KCTC 9906 / NCIMB 13794 / A6) (Arthrobacter chlorophenolicus): eno, Enolase (B8HEU5; by sequence model)
- Pseudoalteromonas atlantica (strain T6c / ATCC BAA-1087): eno, Enolase (Q15QR6; by sequence model)
- Pseudoalteromonas translucida (strain TAC 125): eno, Enolase (Q3IDM2; by sequence model)
- Pseudomonas aeruginosa (strain ATCC 15692 / DSM 22644 / CIP 104116 / JCM 14847 / LMG 12228 / 1C / PRS 101 / PAO1): eno, Enolase (Q9HXZ5; by sequence model)
- Pseudomonas aeruginosa (strain LESB58): eno, Enolase (B7V7V4; by sequence model)
- Pseudomonas aeruginosa (strain UCBPP-PA14): eno, Enolase (Q02RA7; by sequence model)
- Pseudomonas entomophila (strain DSM 28517 / CCUG 61470 / CECT 7985 / L48): eno, Enolase (Q1I646; by sequence model)
- Pseudomonas fluorescens (strain ATCC BAA-477 / NRRL B-23932 / Pf-5): eno, Enolase (Q4KHF6; by sequence model)
- Pseudomonas fluorescens (strain Pf0-1): eno, Enolase (Q3KH92; by sequence model)
- Pseudomonas paraeruginosa (strain DSM 24068 / PA7) (Pseudomonas aeruginosa (strain PA7)): eno, Enolase (A6V1F3; by sequence model)
- Pseudomonas putida (strain ATCC 47054 / DSM 6125 / CFBP 8728 / NCIMB 11950 / KT2440): eno, Enolase (Q88MF9; by sequence model)
- Pseudomonas putida (strain GB-1): eno, Enolase (B0KSB9; by sequence model)
- Pseudomonas putida (strain W619): eno, Enolase (B1JB38; by sequence model)
- Pseudomonas savastanoi pv. phaseolicola (strain 1448A / Race 6) (Pseudomonas syringae pv. phaseolicola (strain 1448A / Race 6)): eno, Enolase (Q48F79; by sequence model)
- Pseudomonas syringae pv. syringae (strain B728a): eno2, Enolase 2 (Q4ZWE0; by sequence model); eno1, Enolase 1 (Q4ZWQ8; by sequence model)
- Pseudomonas syringae pv. tomato (strain ATCC BAA-871 / DC3000): eno2, Enolase 2 (Q87WD5; by sequence model); eno1, Enolase 1 (Q886M3; by sequence model)
- Psychrobacter arcticus (strain DSM 17307 / VKM B-2377 / 273-4): eno, Enolase (Q4FR74; by sequence model)
- Psychrobacter cryohalolentis (strain ATCC BAA-1226 / DSM 17306 / VKM B-2378 / K5): eno, Enolase (Q1Q9K6; by sequence model)
- Psychrobacter sp. (strain PRwf-1): eno, Enolase (A5WG13; by sequence model)
- Psychromonas ingrahamii (strain DSM 17664 / CCUG 51855 / 37): eno, Enolase (A1SSQ7; by sequence model)
- Pyrobaculum aerophilum (strain ATCC 51768 / DSM 7523 / JCM 9630 / CIP 104966 / NBRC 100827 / IM2): eno, Enolase (Q8ZYE7; by sequence model)
- Pyrococcus abyssi (strain GE5 / Orsay): eno, Enolase (Q9UXZ0; by sequence model)
- Pyrococcus furiosus (strain ATCC 43587 / DSM 3638 / JCM 8422 / Vc1): eno, Enolase (Q8U477; by sequence model)
- Pyrococcus horikoshii (strain ATCC 700860 / DSM 12428 / JCM 9974 / NBRC 100139 / OT-3): eno, Enolase (O59605; by sequence model)
- Python regius (Ball python) (Boa regia): Alpha-enolase (Q9W7L0; physiological direction left-to-right and right-to-left; by similarity)
- Ralstonia nicotianae (strain ATCC BAA-1114 / GMI1000) (Ralstonia solanacearum): eno, Enolase (Q8Y0B5; by sequence model)
- Ralstonia pickettii (strain 12J): eno, Enolase (B2U9C3; by sequence model)
- Rhizobium etli (strain ATCC 51251 / DSM 11541 / JCM 21823 / NBRC 15573 / CFN 42): eno, Enolase (Q2K8W9; by sequence model)
- Rhizobium johnstonii (strain DSM 114642 / LMG 32736 / 3841) (Rhizobium leguminosarum bv. viciae): eno, Enolase (Q1MH36; by sequence model)
- Rhizobium leguminosarum bv. trifolii (strain WSM2304): eno, Enolase (B5ZNA1; by sequence model)
- Rhizobium meliloti (strain 1021) (Ensifer meliloti) (Sinorhizobium meliloti): eno, Enolase (Q92Q98; by sequence model)
- Rhizobium rhizogenes (strain K84 / ATCC BAA-868) (Agrobacterium radiobacter): eno, Enolase (B9JEY7; by sequence model)
- Rhizorhabdus wittichii (strain DSM 6014 / CCUG 31198 / JCM 15750 / NBRC 105917 / EY 4224 / RW1) (Sphingomonas wittichii): eno, Enolase (A5V3E8; by sequence model)
- Rhodococcus erythropolis (strain PR4 / NBRC 100887): eno, Enolase (C1A306; by sequence model)
- Rhodococcus jostii (strain RHA1): eno, Enolase (Q0S4I1; by sequence model)
- Rhodococcus opacus (strain B4): eno, Enolase (C1AY93; by sequence model)
- Rhodopirellula baltica (strain DSM 10527 / NCIMB 13988 / SH1): eno, Enolase (Q7UIR2; by sequence model)
- Rhodopseudomonas palustris (strain ATCC BAA-98 / CGA009): eno, Enolase (Q6N5U6; by sequence model)
- Rhodopseudomonas palustris (strain BisA53): eno, Enolase (Q07ND9; by sequence model)
- Rhodopseudomonas palustris (strain BisB18): eno, Enolase (Q215A2; by sequence model)
- Rhodopseudomonas palustris (strain BisB5): eno, Enolase (Q136E5; by sequence model)
- Rhodopseudomonas palustris (strain HaA2): eno, Enolase (Q2IWD0; by sequence model)
- Rhodopseudomonas palustris (strain TIE-1): eno, Enolase (B3Q6L0; by sequence model)
- Rhodospirillum centenum (strain ATCC 51521 / SW): eno, Enolase (B6IQ30; by sequence model)
- Rhodospirillum rubrum (strain ATCC 11170 / ATH 1.1.1 / DSM 467 / LMG 4362 / NCIMB 8255 / S1): eno, Enolase (Q2RT60; by sequence model)
- Rhodotorula mucilaginosa (Yeast) (Rhodotorula rubra): ENO, Enolase (Q870B9)
- Ricinus communis (Castor bean): Enolase (P42896)
- Rippkaea orientalis (strain PCC 8801 / RF-1) (Cyanothece sp. (strain PCC 8801)): eno, Enolase (B7JW48; by sequence model)
- Roseiflexus castenholzii (strain DSM 13941 / HLO8): eno, Enolase (A7NFI9; by sequence model)
- Roseiflexus sp. (strain RS-1): eno, Enolase (A5V1W0; by sequence model)
- Roseobacter denitrificans (strain ATCC 33942 / OCh 114) (Erythrobacter sp. (strain OCh 114)) (Roseobacter denitrificans): eno, Enolase (Q164E3; by sequence model)
- Rubrobacter xylanophilus (strain DSM 9941 / JCM 11954 / NBRC 16129 / PRD-1): eno, Enolase (Q1AXJ9; by sequence model)
- Ruegeria pomeroyi (strain ATCC 700808 / DSM 15171 / DSS-3) (Silicibacter pomeroyi): eno, Enolase (Q5LQL4; by sequence model)
- Ruegeria sp. (strain TM1040) (Silicibacter sp.): eno, Enolase (Q1GI52; by sequence model)
- Ruminiclostridium cellulolyticum (strain ATCC 35319 / DSM 5812 / JCM 6584 / H10) (Clostridium cellulolyticum): eno, Enolase (B8I4U1; by sequence model)
- Ruthia magnifica subsp. Calyptogena magnifica: eno, Enolase (A1AW20; by sequence model)
- Saccharolobus islandicus (strain L.S.2.15 / Lassen #1) (Sulfolobus islandicus): eno, Enolase (C3MPU0; by sequence model)
- Saccharolobus islandicus (strain M.14.25 / Kamchatka #1) (Sulfolobus islandicus): eno, Enolase (C3MUV2; by sequence model)
- Saccharolobus islandicus (strain M.16.27) (Sulfolobus islandicus): eno, Enolase (C3N5G6; by sequence model)
- Saccharolobus islandicus (strain M.16.4 / Kamchatka #3) (Sulfolobus islandicus): eno, Enolase (C4KH32; by sequence model)
- Saccharolobus islandicus (strain Y.G.57.14 / Yellowstone #1) (Sulfolobus islandicus): eno, Enolase (C3NE30; by sequence model)
- Saccharolobus islandicus (strain Y.N.15.51 / Yellowstone #2) (Sulfolobus islandicus): eno, Enolase (C3NHN3; by sequence model)
- Saccharolobus solfataricus (strain ATCC 35092 / DSM 1617 / JCM 11322 / P2) (Sulfolobus solfataricus): eno, Enolase (Q97ZJ3; by sequence model)
- Saccharomyces cerevisiae (strain ATCC 204508 / S288c) (Baker's yeast): ENO1, Enolase 1 (P00924); ENO2, Enolase 2 (P00925); ERR1, Enolase-related protein 1 (P0CX10); ERR2, Enolase-related protein 2 (P0CX11); ERR3, Enolase-related protein 3 (P42222)
- Saccharophagus degradans (strain 2-40 / ATCC 43961 / DSM 17024): eno, Enolase (Q21LC2; by sequence model)
- Saccharopolyspora erythraea (strain ATCC 11635 / DSM 40517 / JCM 4748 / NBRC 13426 / NCIMB 8594 / NRRL 2338): eno, Enolase (A4F804; by sequence model)
- Salinibacter ruber (strain DSM 13855 / M31): eno, Enolase (Q2S4F8; by sequence model)
- Salinispora arenicola (strain CNS-205): eno, Enolase (A8M2Y3; by sequence model)
- Salinispora tropica (strain ATCC BAA-916 / DSM 44818 / JCM 13857 / NBRC 105044 / CNB-440): eno, Enolase (A4X3B7; by sequence model)
- Salmo salar (Atlantic salmon): ENO3, Beta-enolase (B5DGQ7; physiological direction left-to-right and right-to-left; by similarity)
- Salmonella agona (strain SL483): eno, Enolase (B5F4N9; by sequence model)
- Salmonella arizonae (strain ATCC BAA-731 / CDC346-86 / RSK2980): eno, Enolase (A9MF11; by sequence model)
- Salmonella choleraesuis (strain SC-B67): eno, Enolase (Q57KH0; by sequence model)
- Salmonella dublin (strain CT_02021853): eno, Enolase (B5FTU9; by sequence model)
- Salmonella enteritidis PT4 (strain P125109): eno, Enolase (B5QW40; by sequence model)
- Salmonella gallinarum (strain 287/91 / NCTC 13346): eno, Enolase (B5RDS5; by sequence model)
- Salmonella heidelberg (strain SL476): eno, Enolase (B4TFZ1; by sequence model)
- Salmonella newport (strain SL254): eno, Enolase (B4T483; by sequence model)
- Salmonella paratyphi A (strain AKU_12601): eno, Enolase (B5BF02; by sequence model)
- Salmonella paratyphi A (strain ATCC 9150 / SARB42): eno, Enolase (Q5PEH4; by sequence model)
- Salmonella paratyphi B (strain ATCC BAA-1250 / SPB7): eno, Enolase (A9N2F4; by sequence model)
- Salmonella paratyphi C (strain RKS4594): eno, Enolase (C0PXD5; by sequence model)
- Salmonella schwarzengrund (strain CVM19633): eno, Enolase (B4TTY5; by sequence model)
- Salmonella typhi: eno, Enolase (P64077; by sequence model)
- Salmonella typhimurium (strain LT2 / SGSC1412 / ATCC 700720): eno, Enolase (P64076; physiological direction left-to-right; curator inference; PMID:33245853)
- Sceloporus undulatus (Eastern fence lizard) (Stellio undulatus): Alpha-enolase (Q9W7L2; physiological direction left-to-right and right-to-left; by similarity)
- Schistosoma japonicum (Blood fluke): ENO, Enolase (P33676)
- Schistosoma mansoni (Blood fluke): ENO, Enolase (Q27877)
- Schizosaccharomyces pombe (strain 972 / ATCC 24843) (Fission yeast): eno101, Enolase 1-1 (P40370); eno102, Enolase 1-2 (Q8NKC2; by similarity)
- Serratia proteamaculans (strain 568): eno, Enolase (A8G9W1; by sequence model)
- Shewanella amazonensis (strain ATCC BAA-1098 / SB2B): eno, Enolase (A1S4D7; by sequence model)
- Shewanella baltica (strain OS155 / ATCC BAA-1091): eno, Enolase (A3D795; by sequence model)
- Shewanella baltica (strain OS185): eno, Enolase (A6WR28; by sequence model)
- Shewanella baltica (strain OS195): eno, Enolase (A9KYH0; by sequence model)
- Shewanella baltica (strain OS223): eno, Enolase (B8E8T1; by sequence model)
- Shewanella denitrificans (strain OS217 / ATCC BAA-1090 / DSM 15013): eno, Enolase (Q12PZ4; by sequence model)
- Shewanella frigidimarina (strain NCIMB 400): eno, Enolase (Q086B0; by sequence model)
- Shewanella halifaxensis (strain HAW-EB4): eno, Enolase (B0TK04; by sequence model)
- Shewanella loihica (strain ATCC BAA-1088 / PV-4): eno, Enolase (A3QC77; by sequence model)
- Shewanella oneidensis (strain ATCC 700550 / JCM 31522 / CIP 106686 / LMG 19005 / NCIMB 14063 / MR-1): eno, Enolase (Q8EBR0; by sequence model)
- Shewanella pealeana (strain ATCC 700345 / ANG-SQ1): eno, Enolase (A8H1S5; by sequence model)
- Shewanella piezotolerans (strain WP3 / JCM 13877): eno, Enolase (B8CJP6; by sequence model)
- Shewanella putrefaciens (strain CN-32 / ATCC BAA-453): eno, Enolase (A4Y943; by sequence model)
- Shewanella sediminis (strain HAW-EB3): eno, Enolase (A8FSS8; by sequence model)
- Shewanella sp. (strain ANA-3): eno, Enolase (A0KU82; by sequence model)
- Shewanella sp. (strain MR-4): eno, Enolase (Q0HL72; by sequence model)
- Shewanella sp. (strain MR-7): eno, Enolase (Q0HXH0; by sequence model)
- Shewanella sp. (strain W3-18-1): eno, Enolase (A1RHF3; by sequence model)
- Shewanella woodyi (strain ATCC 51908 / MS32): eno, Enolase (B1KPT6; by sequence model)
- Shigella boydii serotype 18 (strain CDC 3083-94 / BS512): eno, Enolase (B2TZF4; by sequence model)
- Shigella boydii serotype 4 (strain Sb227): eno, Enolase (Q31XL1; by sequence model)
- Shigella dysenteriae serotype 1 (strain Sd197): eno, Enolase (Q32CD6; by sequence model)
- Shigella flexneri: eno, Enolase (P0A6Q2; by sequence model)
- Shigella flexneri serotype 5b (strain 8401): eno, Enolase (Q0T1P7; by sequence model)
- Shigella sonnei (strain Ss046): eno, Enolase (Q3YY77; by sequence model)
- Shouchella clausii (strain KSM-K16) (Alkalihalobacillus clausii): eno, Enolase (Q5WDK9; by sequence model)
- Sinorhizobium fredii (strain NBRC 101917 / NGR234): eno, Enolase (C3MBJ9; by sequence model)
- Sinorhizobium medicae (strain WSM419) (Ensifer medicae): eno, Enolase (A6U8E5; by sequence model)
- Sodalis glossinidius (strain morsitans): eno, Enolase (Q2NVN7; by sequence model)
- Solibacter usitatus (strain Ellin6076): eno, Enolase (Q01YD1; by sequence model)
- Solidesulfovibrio magneticus (strain ATCC 700980 / DSM 13731 / RS-1) (Desulfovibrio magneticus): eno, Enolase (C4XLR9; by sequence model)
- Sorangium cellulosum (strain So ce56) (Polyangium cellulosum (strain So ce56)): eno, Enolase (A9FA52; by sequence model)
- Sphingopyxis alaskensis (strain DSM 13593 / LMG 18877 / RB2256) (Sphingomonas alaskensis): eno, Enolase (Q1GVS8; by sequence model)
- Staphylococcus aureus (strain COL): eno, Enolase (Q5HHP1; by sequence model)
- Staphylococcus aureus (strain JH1): eno, Enolase (A6TZQ5; by sequence model)
- Staphylococcus aureus (strain JH9): eno, Enolase (A5IQY0; by sequence model)
- Staphylococcus aureus (strain MRSA252): eno, Enolase (Q6GIL4; by sequence model)
- Staphylococcus aureus (strain MSSA476): eno, Enolase (Q6GB54; by sequence model)
- Staphylococcus aureus (strain MW2): eno, Enolase (P64079; by sequence model)
- Staphylococcus aureus (strain Mu3 / ATCC 700698): eno, Enolase (A7WZT2; by sequence model)
- Staphylococcus aureus (strain Mu50 / ATCC 700699): eno, Enolase (P64078; by sequence model)
- Staphylococcus aureus (strain N315): eno, Enolase (P99088; by sequence model)
- Staphylococcus aureus (strain NCTC 8325 / PS 47): eno, Enolase (Q2G028; by sequence model)
- Staphylococcus aureus (strain Newman): eno, Enolase (A6QF85; by sequence model)
- Staphylococcus aureus (strain USA300 / TCH1516): eno, Enolase (A8Z1A4; by sequence model)
- Staphylococcus aureus (strain USA300): eno, Enolase (Q2FIL7; by sequence model)
- Staphylococcus aureus (strain bovine RF122 / ET3-1): eno, Enolase (Q2YSE8; by sequence model)
- Staphylococcus carnosus (strain TM300): eno, Enolase (B9DJJ9; by sequence model)
- Staphylococcus epidermidis (strain ATCC 12228 / FDA PCI 1200): eno, Enolase (Q8CPY3; by sequence model)
- Staphylococcus epidermidis (strain ATCC 35984 / DSM 28319 / BCRC 17069 / CCUG 31568 / BM 3577 / RP62A): eno, Enolase (Q5HQV0; by sequence model)
- Staphylococcus haemolyticus (strain JCSC1435): eno, Enolase (Q4L4K7; by sequence model)
- Staphylococcus saprophyticus subsp. saprophyticus (strain ATCC 15305 / DSM 20229 / NCIMB 8711 / NCTC 7292 / S-41): eno, Enolase (Q49W03; by sequence model)
- Stenotrophomonas maltophilia (strain K279a): eno, Enolase (B2FK88; by sequence model)
- Stenotrophomonas maltophilia (strain R551-3): eno, Enolase (B4SR86; by sequence model)
- Streptococcus agalactiae: eno, Enolase (Q8RP81; by sequence model)
- Streptococcus agalactiae serotype III (strain NEM316): eno, Enolase (P64080; by sequence model)
- Streptococcus agalactiae serotype Ia (strain ATCC 27591 / A909 / CDC SS700): eno, Enolase (Q3K2B2; by sequence model)
- Streptococcus agalactiae serotype V (strain ATCC BAA-611 / 2603 V/R): eno, Enolase (P64081; by sequence model)
- Streptococcus equi subsp. equi (strain 4047): eno, Enolase (C0M6K5; by sequence model)
- Streptococcus equi subsp. zooepidemicus (strain H70): eno, Enolase (C0MH89; by sequence model)
- Streptococcus equi subsp. zooepidemicus (strain MGCS10565): eno, Enolase (B4U2B8; by sequence model)
- Streptococcus gordonii (strain Challis / ATCC 35105 / BCRC 15272 / CH1 / DL1 / V288): eno, Enolase (A8AY46; by sequence model)
- Streptococcus intermedius: eno, Enolase (Q9XDS7; by sequence model)
- Streptococcus mutans serotype c (strain ATCC 700610 / UA159): eno, Enolase (Q8DTS9; by sequence model)
- Streptococcus pneumoniae (strain 70585): eno, Enolase (C1C7C0; by sequence model)
- Streptococcus pneumoniae (strain ATCC 700669 / Spain 23F-1): eno, Enolase (B8ZPW9; by sequence model)
- Streptococcus pneumoniae (strain ATCC BAA-255 / R6): eno, Enolase (Q8DPS0; by sequence model)
- Streptococcus pneumoniae (strain CGSP14): eno, Enolase (B2IPX8; by sequence model)
- Streptococcus pneumoniae (strain Hungary19A-6): eno, Enolase (B1IBR3; by sequence model)
- Streptococcus pneumoniae (strain JJA): eno, Enolase (C1CEB3; by sequence model)
- Streptococcus pneumoniae (strain P1031): eno, Enolase (C1CKJ0; by sequence model)
- Streptococcus pneumoniae (strain Taiwan19F-14): eno, Enolase (C1CRM6; by sequence model)
- Streptococcus pneumoniae serotype 19F (strain G54): eno, Enolase (B5E4P1; by sequence model)
- Streptococcus pneumoniae serotype 2 (strain D39 / NCTC 7466): eno, Enolase (Q04KG2; by sequence model)
- Streptococcus pyogenes serotype M1: eno, Enolase (P69949; by sequence model)
- Streptococcus pyogenes serotype M12 (strain MGAS2096): eno, Enolase (Q1JCN8; by sequence model)
- Streptococcus pyogenes serotype M12 (strain MGAS9429): eno, Enolase (Q1JML5; by sequence model)
- Streptococcus pyogenes serotype M18 (strain MGAS8232): eno, Enolase (P69951; by sequence model)
- Streptococcus pyogenes serotype M2 (strain MGAS10270): eno, Enolase (Q1JHQ6; by sequence model)
- Streptococcus pyogenes serotype M28 (strain MGAS6180): eno, Enolase (Q48UF7; by sequence model)
- Streptococcus pyogenes serotype M3 (strain ATCC BAA-595 / MGAS315): eno, Enolase (P0DA94; by sequence model)
- Streptococcus pyogenes serotype M3 (strain SSI-1): eno, Enolase (P0DA95; by sequence model)
- Streptococcus pyogenes serotype M4 (strain MGAS10750): eno, Enolase (Q1J7I5; by sequence model)
- Streptococcus pyogenes serotype M49 (strain NZ131): eno, Enolase (B5XKM7; by sequence model)
- Streptococcus pyogenes serotype M5 (strain Manfredo): eno, Enolase (A2RFE3; by sequence model)
- Streptococcus sanguinis (strain SK36): eno, Enolase (A3CMA7; by sequence model)
- Streptococcus suis (strain 98HAH33): eno, Enolase (A4W2T1; by sequence model)
- Streptococcus thermophilus: eno, Enolase (O52191; by sequence model)
- Streptococcus thermophilus (strain ATCC BAA-250 / LMG 18311): eno, Enolase (Q5M561; by sequence model)
- Streptococcus thermophilus (strain ATCC BAA-491 / LMD-9): eno, Enolase (Q03LI0; by sequence model)
- Streptococcus thermophilus (strain CNRZ 1066): eno, Enolase (Q5M0M5; by sequence model)
- Streptococcus uberis (strain ATCC BAA-854 / 0140J): eno, Enolase (B9DRR9; by sequence model)
- Streptomyces avermitilis (strain ATCC 31267 / DSM 46492 / JCM 5070 / NBRC 14893 / NCIMB 12804 / NRRL 8165 / MA-4680): eno, Enolase (Q82HH5; by sequence model)
- Streptomyces coelicolor (strain ATCC BAA-471 / A3(2) / M145): eno1, Enolase 1 (Q9F2Q3; by sequence model); eno2, Enolase 2 (Q9F3P9; by sequence model)
- Sulfolobus acidocaldarius (strain ATCC 33909 / DSM 639 / JCM 8929 / NBRC 15157 / NCIMB 11770): eno, Enolase (Q4J920; by sequence model)
- Sulfurihydrogenibium sp. (strain YO3AOP1): eno, Enolase (B2V9N8; by sequence model)
- Sulfurimonas denitrificans (strain ATCC 33889 / DSM 1251) (Thiomicrospira denitrificans (strain ATCC 33889 / DSM 1251)): eno, Enolase (Q30P06; by sequence model)
- Sulfurisphaera tokodaii (strain DSM 16993 / JCM 10545 / NBRC 100140 / 7) (Sulfolobus tokodaii): eno, Enolase (Q972B6; by sequence model)
- Sus scrofa (Pig): ENO3, Beta-enolase (Q1KYT0; physiological direction left-to-right and right-to-left; by similarity)
- Symbiobacterium thermophilum (strain DSM 24528 / JCM 14929 / IAM 14863 / T): eno, Enolase (Q67SV9; by sequence model)
- Synechococcus sp. (strain ATCC 27144 / PCC 6301 / SAUG 1402/1) (Anacystis nidulans): eno, Enolase (Q5N3P4; by sequence model)
- Synechococcus sp. (strain CC9311): eno, Enolase (Q0I6K2; by sequence model)
- Synechococcus sp. (strain CC9605): eno, Enolase (Q3AGS4; by sequence model)
- Synechococcus sp. (strain CC9902): eno, Enolase (Q3AVW5; by sequence model)
- Synechococcus sp. (strain JA-2-3B'a(2-13)) (Cyanobacteria bacterium Yellowstone B-Prime): eno, Enolase (Q2JIT3; by sequence model)
- Synechococcus sp. (strain JA-3-3Ab) (Cyanobacteria bacterium Yellowstone A-Prime): eno, Enolase (Q2JRS2; by sequence model)
- Synechococcus sp. (strain WH7803): eno, Enolase (A5GPE0; by sequence model)
- Synechocystis sp. (strain ATCC 27184 / PCC 6803 / Kazusa): eno, Enolase (P77972; by sequence model)
- Syntrophobacter fumaroxidans (strain DSM 10017 / MPOB): eno, Enolase (A0LEC9; by sequence model)
- Syntrophomonas wolfei subsp. wolfei (strain DSM 2245B / Goettingen): eno, Enolase (Q0B080; by sequence model)
- Syntrophotalea carbinolica (strain DSM 2380 / NBRC 103641 / GraBd1) (Pelobacter carbinolicus): eno, Enolase (Q3A578; by sequence model)
- Syntrophus aciditrophicus (strain SB): eno, Enolase (Q2LR33; by sequence model)
- Thermoanaerobacter pseudethanolicus (strain ATCC 33223 / 39E) (Clostridium thermohydrosulfuricum): eno, Enolase (B0K882; by sequence model)
- Thermoanaerobacter sp. (strain X514): eno, Enolase (B0K6X6; by sequence model)
- Thermobifida fusca (strain YX): eno, Enolase (Q47SV1; by sequence model)
- Thermococcus gammatolerans (strain DSM 15229 / JCM 11827 / EJ3): eno, Enolase (C5A2S7; by sequence model)
- Thermococcus kodakarensis (strain ATCC BAA-918 / JCM 12380 / KOD1) (Pyrococcus kodakaraensis (strain KOD1)): eno, Enolase (Q5JEV6; by sequence model)
- Thermococcus onnurineus (strain NA1): eno, Enolase (B6YUB8; by sequence model)
- Thermoplasma acidophilum (strain ATCC 25905 / DSM 1728 / JCM 9062 / NBRC 15155 / AMRC-C165): eno, Enolase (Q9HJT1; by sequence model)
- Thermoplasma volcanium (strain ATCC 51530 / DSM 4299 / JCM 9571 / NBRC 15438 / GSS1): eno, Enolase (Q979Z9; by sequence model)
- Thermosipho africanus (strain TCF52B): eno, Enolase (B7IFN4; by sequence model)
- Thermosipho melanesiensis (strain DSM 12029 / CIP 104789 / BI429): eno, Enolase (A6LJF0; by sequence model)
- Thermosynechococcus vestitus (strain NIES-2133 / IAM M-273 / BP-1): eno, Enolase (Q8DL40; by sequence model)
- Thermotoga neapolitana (strain ATCC 49049 / DSM 4359 / NBRC 107923 / NS-E): eno, Enolase (B9KA91; by sequence model)
- Thermotoga petrophila (strain ATCC BAA-488 / DSM 13995 / JCM 10881 / RKU-1): eno, Enolase (A5IIQ6; by sequence model)
- Thermotoga sp. (strain RQ2): eno, Enolase (B1LCF4; by sequence model)
- Thermus thermophilus (strain ATCC 27634 / DSM 579 / HB8): eno, Enolase (Q5SME1; by sequence model)
- Thermus thermophilus (strain ATCC BAA-163 / DSM 7039 / HB27): eno, Enolase (Q72H85; by sequence model)
- Thioalkalivibrio sulfidiphilus (strain HL-EbGR7): eno, Enolase (B8GQ75; by sequence model)
- Thiobacillus denitrificans (strain ATCC 25259 / T1): eno, Enolase (Q3SL43; by sequence model)
- Thunnus albacares (Yellowfin tuna) (Neothunnus macropterus): ENO1, Alpha-enolase (I0J1J1; physiological direction left-to-right and right-to-left; by similarity); ENO3, Beta-enolase (P86978; physiological direction left-to-right and right-to-left; by similarity)
- Tolumonas auensis (strain DSM 9187 / NBRC 110442 / TA 4): eno, Enolase (C4LBR1; by sequence model)
- Toxoplasma gondii: ENO2, Enolase 2 (Q9BPL7); ENO1, Enolase 1 (Q9UAE6)
- Trachemys scripta elegans (Red-eared slider turtle) (Emys elegans): Alpha-enolase (Q9W7L1)
- Treponema denticola (strain ATCC 35405 / DSM 14222 / CIP 103919 / JCM 8153 / KCTC 15104): eno, Enolase (Q73P50; by sequence model)
- Treponema pallidum (strain DSM 117211 / Nichols): eno, Enolase (P74934; by sequence model)
- Treponema pallidum subsp. pallidum (strain SS14): eno, Enolase (B2S455; by sequence model)
- Trichlorobacter lovleyi (strain ATCC BAA-1151 / DSM 17278 / SZ) (Geobacter lovleyi): eno, Enolase (B3E2S8; by sequence model)
- Trichodesmium erythraeum (strain IMS101): eno, Enolase (Q110V4; by sequence model)
- Trichormus variabilis (strain ATCC 29413 / PCC 7937) (Anabaena variabilis): eno, Enolase (Q3M7B2; by sequence model)
- Tropheryma whipplei (strain TW08/27) (Whipple's bacillus): eno, Enolase (Q83H73; by sequence model)
- Tropheryma whipplei (strain Twist) (Whipple's bacillus): eno, Enolase (Q83FF7; by sequence model)
- Tuber borchii (White truffle): eno-1, Enolase (Q6W3C0)
- Ureaplasma parvum serovar 3 (strain ATCC 27815 / 27 / NCTC 11736): eno, Enolase (B1AIH2; by sequence model)
- Ureaplasma parvum serovar 3 (strain ATCC 700970): eno, Enolase (Q9PQV9; by sequence model)
- Ureaplasma urealyticum serovar 10 (strain ATCC 33699 / Western): eno, Enolase (B5ZAZ0; by sequence model)
- Variovorax paradoxus (strain S110): eno, Enolase (C5CSV6; by sequence model)
- Verminephrobacter eiseniae (strain EF01-2): eno, Enolase (A1WL86; by sequence model)
- Vesicomyosocius okutanii subsp. Calyptogena okutanii (strain HA): eno, Enolase (A5CX71; by sequence model)
- Vibrio cholerae serotype O1 (strain ATCC 39315 / El Tor Inaba N16961): eno, Enolase (Q9KPC5; by sequence model)
- Vibrio cholerae serotype O1 (strain ATCC 39541 / Classical Ogawa 395 / O395): eno, Enolase (A5F5I3; by sequence model)
- Vibrio cholerae serotype O1 (strain M66-2): eno, Enolase (C3LQZ0; by sequence model)
- Vibrio vulnificus (strain CMCP6): eno, Enolase (Q8DC62; by sequence model)
- Vibrio vulnificus (strain YJ016): eno, Enolase (Q7MHQ1; by sequence model)
- Wigglesworthia glossinidia brevipalpis: eno, Enolase (Q8D2K1; by sequence model)
- Wolbachia pipientis subsp. Culex pipiens (strain wPip): eno, Enolase (B3CNP3; by sequence model)
- Wolbachia pipientis wMel: eno, Enolase (Q73HQ2; by sequence model)
- Wolbachia sp. subsp. Brugia malayi (strain TRS): eno, Enolase (Q5GTG4; by sequence model)
- Wolbachia sp. subsp. Drosophila simulans (strain wRi): eno, Enolase (C0R5N4; by sequence model)
- Wolinella succinogenes (strain ATCC 29543 / DSM 1740 / CCUG 13145 / JCM 31913 / LMG 7466 / NCTC 11488 / FDC 602W) (Vibrio succinogenes): eno, Enolase (Q7M8Q0; by sequence model)
- Xanthobacter versatilis: eno, Enolase (A7INB6; by sequence model)
- Xanthomonas campestris pv. campestris (strain 8004): eno, Enolase (Q4UTP2; by sequence model)
- Xanthomonas campestris pv. campestris (strain ATCC 33913 / DSM 3586 / NCPPB 528 / LMG 568 / P 25): eno, Enolase (Q8P9Z3; by sequence model)
- Xanthomonas campestris pv. campestris (strain B100): eno, Enolase (B0RU05; by sequence model)
- Xanthomonas citri pv. citri (strain 306): eno, Enolase (Q8PLS0; by sequence model)
- Xanthomonas euvesicatoria pv. vesicatoria (strain 85-10) (Xanthomonas campestris pv. vesicatoria): eno, Enolase (Q3BUT0; by sequence model)
- Xanthomonas oryzae pv. oryzae (strain KACC10331 / KXO85): eno, Enolase (Q5GYK4; by sequence model)
- Xanthomonas oryzae pv. oryzae (strain MAFF 311018): eno, Enolase (Q2P1K8; by sequence model)
- Xanthomonas oryzae pv. oryzae (strain PXO99A): eno, Enolase (B2SUA6; by sequence model)
- Xenopus laevis (African clawed frog): eno4, Enolase 4 (A9UMP7; physiological direction left-to-right and right-to-left; by similarity); eno1, Alpha-enolase (P08734; physiological direction left-to-right and right-to-left; by similarity)
- Xenopus tropicalis (Western clawed frog) (Silurana tropicalis): eno4, Enolase 4 (B0BM20; physiological direction left-to-right and right-to-left; by similarity)
- Xylella fastidiosa (strain 9a5c): eno, Enolase (Q9PDT8; by sequence model)
- Xylella fastidiosa (strain M23): eno, Enolase (B2I937; by sequence model)
- Xylella fastidiosa (strain Temecula1 / ATCC 700964): eno, Enolase (Q87DY6; by sequence model)
- Yarrowia lipolytica (strain CLIB 122 / E 150) (Yeast) (Candida lipolytica): ENO, Enolase (Q6C1F3)
- Yersinia enterocolitica serotype O:8 / biotype 1B (strain NCTC 13174 / 8081): eno, Enolase (A1JJR4; by sequence model)
- Yersinia pestis: eno, Enolase (Q8ZBN2; by sequence model)
- Yersinia pestis (strain Pestoides F): eno, Enolase (A4TPY1; by sequence model)
- Yersinia pestis bv. Antiqua (strain Angola): eno, Enolase (A9R1D1; by sequence model)
- Yersinia pestis bv. Antiqua (strain Antiqua): eno, Enolase (Q1C3Y6; by sequence model)
- Yersinia pestis bv. Antiqua (strain Nepal516): eno, Enolase (Q1CLT2; by sequence model)
- Yersinia pseudotuberculosis serotype I (strain IP32953): eno, Enolase (Q66ED8; by sequence model)
- Yersinia pseudotuberculosis serotype IB (strain PB1/+): eno, Enolase (B2K561; by sequence model)
- Yersinia pseudotuberculosis serotype O:1b (strain IP 31758): eno, Enolase (A7FLZ5; by sequence model)
- Yersinia pseudotuberculosis serotype O:3 (strain YPIII): eno, Enolase (B1JK09; by sequence model)
- Zea mays (Maize): ENO1, Enolase 1 (P26301); ENO2, Enolase 2 (P42895)

Literature: PMID:14235523, PMID:12435062, PMID:2007120, PMID:9790688, PMID:17367133, PMID:12846578, PMID:13908561, PMID:7757011, PMID:8634301
